Curcumin blocks multiple cancer promoting pathways via miR-21
The critical roles of miR-21 in anti-cancer effects of curcumin. Jiezhong Chen, et al. Ann Transl Med. 2015 Dec;3(21):330. PMC4691004, F1

Curcumin blocks multiple cancer promoting pathways via miR-21. Curcumin decreases miR-21 and thus increases PTEN, leading to decreased PI3K/Akt pathway activity. is increased, leading to decreased eIF4A and eIF4G and thus decreased translation. PDCD4 can also increase cell death through p21. Blockage of miR-21 also results in decreased NF-κB activity and gene transcription. miR-21, microRNA-21; PTEN, phosphatase and tensin homolog; PI3K/Akt, phosphoinositide 3-kinase/protein kinase B; PDCD4, programmed cell death protein 4.
